Transport systems of one family in the Transporter Classification Database (β-Barrel Porins).

PorCa (B10) porin. The 3-d structure is known (PDB ID 2POR).
  Example: PorCa porin of Rhodobacter capsulatus [Bacteria]
  Substrates: molecule
  Protein: Q52677 - PorCa - Rhodobacter capsulatus (Rhodopseudomonas capsulata) - 3 TMS - Cell membrane / Multi-pass membrane protein

Paracoccus ion non-selective porin with 16 putative beta-strands, PorG (Saxena et al. 1997).
  Example: Porin of Paracoccus denitrificans [Bacteria]
  Substrates: ion
  Protein: P95467 - PORG - Paracoccus denitrificans - 1 TMS - Cell membrane / Multi-pass membrane protein
  PMIDs: 9151957

PorI (OpmA) porin. Forms channels that allow the passive diffusion of small hydrophilic solutes up to an exclusion limit of about 600 Da. The 3-d structure is known (PDB ID 1PRN).
  Example: PorI porin of Rhodobacter (Rhodopseudomonas) blastica [Bacteria]
  Substrates: molecule
  Protein: opmA (P39767) - Porin - Pseudogemmobacter blasticus (Rhodobacter blasticus) (Fuscovulum blasticum) - Cell outer membrane / Multi-pass membrane protein
  Structures: 1BH3, 1H6S, 1PRN, 2PRN, 3PRN, 5PRN, 6PRN, 7PRN, 8PRN
  PMIDs: 8142898, 7525973, 9684893

OmaA major-porin (Burdman et al., 2000).
  Example: OmaA of Azospirillum brasilense (Q9F9L3) [Gram-negative bacteria]
  Substrates: molecule
  Protein: Q9F9L3 - Major outer membrane protein OmaA - Azospirillum brasilense - 1 TMS
  PMIDs: 11092733

Porin 41 (Por41) (Kleeberg, V., Neumann, U., Schultz, G.E. and Weckesser, J., unpublished)
  Example: Por41 of Rhodospirillum rubrum (Q9K556) [Gram-negative bacteria]
  Substrates: molecule
  Protein: Q9K556 - Porin 41 (Por41) - Rhodospirillum rubrum - 1 TMS

Outer membrane porin
  Example: SPO3430 of Silicibacter pomeroyi [Proteobacteria]
  Substrates: molecule
  Protein: Q5LMY2 - Outer membrane porin - Silicibacter pomeroyi (strain ATCC 700808 / DSM 15171 / DSS-3) - 1 TMS
  PMIDs: 15602564

Putative porin of 332 aas
  Example: Putative porin of Rhodopseudomonas sphaeroides [Proteobacteria]
  Substrates: molecule
  Protein: A4WXA3 - Uncharacterized protein - Rhodobacter sphaeroides (strain ATCC 17025 / ATH 2.4.3) - 1 TMS

Porin of 385 aas (Moumène et al. 2015).
  Example: Porin of Ehrlichia ruminantium [Proteobacteria]
  Substrates: molecule
  Protein: Q5HB83 - Putative exported protein - Ehrlichia ruminantium (strain Welgevonden) - 1 TMS

Protein: WP_321367619.1

Protein: TMV13592.1

Substrates: molecule
  Protein: PEN08481.1

This is The Rhodobacter PorCa Porin (RPP) Family (TC 1.B.7).